GALT deficiency in galactose degradation
KEGG network element N00849, Homo sapiens
Type: Variant

Definition
Gal -- GALM >> GALK1 >> GALT*

Steps
Step 1: Gal (D-Galactose) is processed by GALM, then GALK1.
Step 2: The mutant GALT* fails to act on the product of GALK1.

Variants
2592v1 (GALT*)  GALT deficiency

Metabolites
D-Galactose (C00124)

Genes
GALM; galactose mutarotase (GeneID 130589)
GALK1; galactokinase 1 (GeneID 2584)
GALT; galactose-1-phosphate uridylyltransferase (GeneID 2592)

Network maps
Galactose degradation (nt06023)

Diseases
Galactosemia (H00070)
Galactose-1P uridylyltransferase deficiency (H02008)

References
Elsas LJ 2nd and Lai K. The molecular biology of galactosemia. Genet Med 1:40-8 (1998) doi:10.1097/00125817-199811000-00009
